MNXR136206: anteisopentadecanoyl-glycerol-3-phosphate O-acyltransferase

Reaction: fa4coa + sn-glycerol 3-phosphate = CoA + 1-anteisopentadecanoyl-sn-glycerol 3-phosphate
Not balanced or not checked.
EC numbers: 2.3.1.15 (glycerol-3-phosphate 1-O-acyltransferase)

The same reaction in each source database:
- ModelSEED rxn10209 (anteisopentadecanoyl-glycerol-3-phosphate O-acyltransferase): Glycerol-3-phosphate + fa4coa = CoA + 1-anteisopentadecanoyl-sn-glycerol 3-phosphate
